GPX1 (Homo sapiens): relations recorded in PathBank
These relations were computed from reaction records, so a cited paper may support only one of the underlying steps.

GPX1 catalyses a step that follows the step catalysed by ALDH1A1; AOX1 [PMID 43154, 807573, 3457020, 5549561, 8204670, 8428933 and 7 more]; GLO1; HAGH [PMID 5549561, 6816802, 8204670]; MAOA [PMID 807573, 2764901, 3457020, 3996536, 4156831, 4398930 and 12 more]; SOD1 [PMID 807573, 1904126, 2853161, 3457020, 3532102, 5389100 and 12 more]; SOD2 [PMID 1668270, 2071038, 5549561, 7021796, 8204670, 8428933 and 23 more]; SOD3 [PMID 5549561, 8204670, 16087389]; SULT1A1.